Organism: Homo sapiens

Subunits:
NADH-ubiquinone oxidoreductase chain 1 (MT-ND1, UniProt P03886), EC 1.6.5.3. Core subunit of the mitochondrial membrane respiratory chain NADH dehydrogenase (Complex I) that is believed to belong to the minimal assembly required for catalysis. Complex I functions in the transfer of electrons from NADH to the respiratory chain. The immediate electron acceptor for the enzyme is believed to be ubiquinone (By similarity).
NADH-ubiquinone oxidoreductase chain 2 (MT-ND2, UniProt P03891), EC 1.6.5.3. Core subunit of the mitochondrial membrane respiratory chain NADH dehydrogenase (Complex I) that is believed to belong to the minimal assembly required for catalysis. Complex I functions in the transfer of electrons from NADH to the respiratory chain. The immediate electron acceptor for the enzyme is believed to be ubiquinone (By similarity).
NADH-ubiquinone oxidoreductase chain 3 (MT-ND3, UniProt P03897), EC 1.6.5.3. Core subunit of the mitochondrial membrane respiratory chain NADH dehydrogenase (Complex I) that is believed to belong to the minimal assembly required for catalysis. Complex I functions in the transfer of electrons from NADH to the respiratory chain. The immediate electron acceptor for the enzyme is believed to be ubiquinone (By similarity).
NADH-ubiquinone oxidoreductase chain 4L (MT-ND4L, UniProt P03901), EC 1.6.5.3. Core subunit of the mitochondrial membrane respiratory chain NADH dehydrogenase (Complex I) that is believed to belong to the minimal assembly required for catalysis. Complex I functions in the transfer of electrons from NADH to the respiratory chain. The immediate electron acceptor for the enzyme is believed to be ubiquinone (By similarity).
NADH-ubiquinone oxidoreductase chain 5 (MT-ND5, UniProt P03915), EC 1.6.5.3. Core subunit of the mitochondrial membrane respiratory chain NADH dehydrogenase (Complex I) that is believed to belong to the minimal assembly required for catalysis. Complex I functions in the transfer of electrons from NADH to the respiratory chain. The immediate electron acceptor for the enzyme is believed to be ubiquinone (By similarity).
NADH-ubiquinone oxidoreductase chain 6 (MT-ND6, UniProt P03923), EC 1.6.5.3. Core subunit of the mitochondrial membrane respiratory chain NADH dehydrogenase (Complex I) that is believed to belong to the minimal assembly required for catalysis. Complex I functions in the transfer of electrons from NADH to the respiratory chain. The immediate electron acceptor for the enzyme is believed to be ubiquinone (By similarity).
NADH dehydrogenase [ubiquinone] 1 alpha subcomplex subunit 1 (NDUFA1, UniProt O15239). Accessory subunit of the mitochondrial membrane respiratory chain NADH dehydrogenase (Complex I), that is believed not to be involved in catalysis. Complex I functions in the transfer of electrons from NADH to the respiratory chain. The immediate electron acceptor for the enzyme is believed to be ubiquinone
NADH dehydrogenase [ubiquinone] 1 alpha subcomplex subunit 10, mitochondrial (NDUFA10, UniProt O95299). Accessory subunit of the mitochondrial membrane respiratory chain NADH dehydrogenase (Complex I), that is believed not to be involved in catalysis. Complex I functions in the transfer of electrons from NADH to the respiratory chain. The immediate electron acceptor for the enzyme is believed to be ubiquinone
NADH dehydrogenase [ubiquinone] 1 alpha subcomplex subunit 11 (NDUFA11, UniProt Q86Y39). Accessory subunit of the mitochondrial membrane respiratory chain NADH dehydrogenase (Complex I), that is believed not to be involved in catalysis. Complex I functions in the transfer of electrons from NADH to the respiratory chain. The immediate electron acceptor for the enzyme is believed to be ubiquinone
NADH dehydrogenase [ubiquinone] 1 alpha subcomplex subunit 12 (NDUFA12, UniProt Q9UI09). Accessory subunit of the mitochondrial membrane respiratory chain NADH dehydrogenase (Complex I), that is believed not to be involved in catalysis. Complex I functions in the transfer of electrons from NADH to the respiratory chain. The immediate electron acceptor for the enzyme is believed to be ubiquinone
NADH dehydrogenase [ubiquinone] 1 alpha subcomplex subunit 13 (NDUFA13, UniProt Q9P0J0). Accessory subunit of the mitochondrial membrane respiratory chain NADH dehydrogenase (Complex I), that is believed not to be involved in catalysis. Complex I functions in the transfer of electrons from NADH to the respiratory chain. The immediate electron acceptor for the enzyme is believed to be ubiquinone. Involved in the interferon/all-trans-retinoic acid (IFN/RA) induced cell death. This apoptotic activity is inhibited by interaction with viral IRF1. Prevents the transactivation of STAT3 target genes. May play a role in CARD15-mediated innate mucosal responses and serve to regulate intestinal epithelial cell responses to microbes
NADH dehydrogenase [ubiquinone] 1 alpha subcomplex subunit 2 (NDUFA2, UniProt O43678). Accessory subunit of the mitochondrial membrane respiratory chain NADH dehydrogenase (Complex I), that is believed not to be involved in catalysis. Complex I functions in the transfer of electrons from NADH to the respiratory chain. The immediate electron acceptor for the enzyme is believed to be ubiquinone
NADH dehydrogenase [ubiquinone] 1 alpha subcomplex subunit 3 (NDUFA3, UniProt O95167). Accessory subunit of the mitochondrial membrane respiratory chain NADH dehydrogenase (Complex I), that is believed not to be involved in catalysis. Complex I functions in the transfer of electrons from NADH to the respiratory chain. The immediate electron acceptor for the enzyme is believed to be ubiquinone
NADH dehydrogenase [ubiquinone] 1 alpha subcomplex subunit 4 (NDUFA4, UniProt O00483). Accessory subunit of the mitochondrial membrane respiratory chain NADH dehydrogenase (Complex I), that is believed to be not involved in catalysis. Complex I functions in the transfer of electrons from NADH to the respiratory chain. The immediate electron acceptor for the enzyme is believed to be ubiquinone
NADH dehydrogenase [ubiquinone] 1 alpha subcomplex subunit 5 (NDUFA5, UniProt Q16718). Accessory subunit of the mitochondrial membrane respiratory chain NADH dehydrogenase (Complex I), that is believed not to be involved in catalysis. Complex I functions in the transfer of electrons from NADH to the respiratory chain. The immediate electron acceptor for the enzyme is believed to be ubiquinone
NADH dehydrogenase [ubiquinone] 1 alpha subcomplex subunit 6 (NDUFA6, UniProt P56556). Accessory subunit of the mitochondrial membrane respiratory chain NADH dehydrogenase (Complex I), that is believed to be not involved in catalysis. Complex I functions in the transfer of electrons from NADH to the respiratory chain. The immediate electron acceptor for the enzyme is believed to be ubiquinone
NADH dehydrogenase [ubiquinone] 1 alpha subcomplex subunit 7 (NDUFA7, UniProt O95182). Accessory subunit of the mitochondrial membrane respiratory chain NADH dehydrogenase (Complex I), that is believed not to be involved in catalysis. Complex I functions in the transfer of electrons from NADH to the respiratory chain. The immediate electron acceptor for the enzyme is believed to be ubiquinone
NADH dehydrogenase [ubiquinone] 1 alpha subcomplex subunit 8 (NDUFA8, UniProt P51970). Accessory subunit of the mitochondrial membrane respiratory chain NADH dehydrogenase (Complex I), that is believed not to be involved in catalysis. Complex I functions in the transfer of electrons from NADH to the respiratory chain. The immediate electron acceptor for the enzyme is believed to be ubiquinone
NADH dehydrogenase [ubiquinone] 1 alpha subcomplex subunit 9, mitochondrial (NDUFA9, UniProt Q16795). Accessory subunit of the mitochondrial membrane respiratory chain NADH dehydrogenase (Complex I), that is believed not to be involved in catalysis. Complex I functions in the transfer of electrons from NADH to the respiratory chain. The immediate electron acceptor for the enzyme is believed to be ubiquinone
Acyl carrier protein, mitochondrial (NDUFAB1, UniProt O14561). Carrier of the growing fatty acid chain in fatty acid biosynthesis in mitochondria. Accessory and non-catalytic subunit of the mitochondrial membrane respiratory chain NADH dehydrogenase (Complex I), which functions in the transfer of electrons from NADH to the respiratory chain
NADH dehydrogenase [ubiquinone] 1 beta subcomplex subunit 1 (NDUFB1, UniProt O75438). Accessory subunit of the mitochondrial membrane respiratory chain NADH dehydrogenase (Complex I), that is believed not to be involved in catalysis. Complex I functions in the transfer of electrons from NADH to the respiratory chain. The immediate electron acceptor for the enzyme is believed to be ubiquinone
NADH dehydrogenase [ubiquinone] 1 beta subcomplex subunit 10 (NDUFB10, UniProt O96000). Accessory subunit of the mitochondrial membrane respiratory chain NADH dehydrogenase (Complex I), that is believed not to be involved in catalysis. Complex I functions in the transfer of electrons from NADH to the respiratory chain. The immediate electron acceptor for the enzyme is believed to be ubiquinone
NADH dehydrogenase [ubiquinone] 1 beta subcomplex subunit 11, mitochondrial (NDUFB11, UniProt Q9NX14). Accessory subunit of the mitochondrial membrane respiratory chain NADH dehydrogenase (Complex I), that is believed not to be involved in catalysis. Complex I functions in the transfer of electrons from NADH to the respiratory chain. The immediate electron acceptor for the enzyme is believed to be ubiquinone
NADH dehydrogenase [ubiquinone] 1 beta subcomplex subunit 2, mitochondrial (NDUFB2, UniProt O95178). Accessory subunit of the mitochondrial membrane respiratory chain NADH dehydrogenase (Complex I), that is believed not to be involved in catalysis. Complex I functions in the transfer of electrons from NADH to the respiratory chain. The immediate electron acceptor for the enzyme is believed to be ubiquinone
NADH dehydrogenase [ubiquinone] 1 beta subcomplex subunit 3 (NDUFB3, UniProt O43676). Accessory subunit of the mitochondrial membrane respiratory chain NADH dehydrogenase (Complex I), that is believed not to be involved in catalysis. Complex I functions in the transfer of electrons from NADH to the respiratory chain. The immediate electron acceptor for the enzyme is believed to be ubiquinone
NADH dehydrogenase [ubiquinone] 1 beta subcomplex subunit 4 (NDUFB4, UniProt O95168). Accessory subunit of the mitochondrial membrane respiratory chain NADH dehydrogenase (Complex I), that is believed not to be involved in catalysis. Complex I functions in the transfer of electrons from NADH to the respiratory chain. The immediate electron acceptor for the enzyme is believed to be ubiquinone
NADH dehydrogenase [ubiquinone] 1 beta subcomplex subunit 5, mitochondrial (NDUFB5, UniProt O43674). Accessory subunit of the mitochondrial membrane respiratory chain NADH dehydrogenase (Complex I), that is believed not to be involved in catalysis. Complex I functions in the transfer of electrons from NADH to the respiratory chain. The immediate electron acceptor for the enzyme is believed to be ubiquinone
NADH dehydrogenase [ubiquinone] 1 beta subcomplex subunit 6 (NDUFB6, UniProt O95139). Accessory subunit of the mitochondrial membrane respiratory chain NADH dehydrogenase (Complex I), that is believed not to be involved in catalysis. Complex I functions in the transfer of electrons from NADH to the respiratory chain. The immediate electron acceptor for the enzyme is believed to be ubiquinone
NADH dehydrogenase [ubiquinone] 1 beta subcomplex subunit 7 (NDUFB7, UniProt P17568). Accessory subunit of the mitochondrial membrane respiratory chain NADH dehydrogenase (Complex I), that is believed not to be involved in catalysis. Complex I functions in the transfer of electrons from NADH to the respiratory chain. The immediate electron acceptor for the enzyme is believed to be ubiquinone
NADH dehydrogenase [ubiquinone] 1 beta subcomplex subunit 8, mitochondrial (NDUFB8, UniProt O95169). Accessory subunit of the mitochondrial membrane respiratory chain NADH dehydrogenase (Complex I), that is believed not to be involved in catalysis. Complex I functions in the transfer of electrons from NADH to the respiratory chain. The immediate electron acceptor for the enzyme is believed to be ubiquinone
NADH dehydrogenase [ubiquinone] 1 beta subcomplex subunit 9 (NDUFB9, UniProt Q9Y6M9). Accessory subunit of the mitochondrial membrane respiratory chain NADH dehydrogenase (Complex I), that is believed to be not involved in catalysis. Complex I functions in the transfer of electrons from NADH to the respiratory chain. The immediate electron acceptor for the enzyme is believed to be ubiquinone
NADH dehydrogenase [ubiquinone] 1 subunit C1, mitochondrial (NDUFC1, UniProt O43677). Accessory subunit of the mitochondrial membrane respiratory chain NADH dehydrogenase (Complex I), that is believed not to be involved in catalysis. Complex I functions in the transfer of electrons from NADH to the respiratory chain. The immediate electron acceptor for the enzyme is believed to be ubiquinone
NADH dehydrogenase [ubiquinone] 1 subunit C2 (NDUFC2, UniProt O95298). Accessory subunit of the mitochondrial membrane respiratory chain NADH dehydrogenase (Complex I), that is believed not to be involved in catalysis. Complex I functions in the transfer of electrons from NADH to the respiratory chain. The immediate electron acceptor for the enzyme is believed to be ubiquinone
NADH-ubiquinone oxidoreductase 75 kDa subunit, mitochondrial (NDUFS1, UniProt P28331), EC 1.6.5.3; 1.6.99.3. Core subunit of the mitochondrial membrane respiratory chain NADH dehydrogenase (Complex I) that is believed to belong to the minimal assembly required for catalysis. Complex I functions in the transfer of electrons from NADH to the respiratory chain. The immediate electron acceptor for the enzyme is believed to be ubiquinone (By similarity). This is the largest subunit of complex I and it is a component of the iron-sulfur (IP) fragment of the enzyme. It may form part of the active site crevice where NADH is oxidized.
NADH dehydrogenase [ubiquinone] iron-sulfur protein 2, mitochondrial (NDUFS2, UniProt O75306), EC 1.6.5.3; 1.6.99.3. Core subunit of the mitochondrial membrane respiratory chain NADH dehydrogenase (Complex I) that is believed to belong to the minimal assembly required for catalysis. Complex I functions in the transfer of electrons from NADH to the respiratory chain. The immediate electron acceptor for the enzyme is believed to be ubiquinone (By similarity).
NADH dehydrogenase [ubiquinone] iron-sulfur protein 3, mitochondrial (NDUFS3, UniProt O75489), EC 1.6.5.3; 1.6.99.3. Core subunit of the mitochondrial membrane respiratory chain NADH dehydrogenase (Complex I) that is believed to belong to the minimal assembly required for catalysis. Complex I functions in the transfer of electrons from NADH to the respiratory chain. The immediate electron acceptor for the enzyme is believed to be ubiquinone (By similarity).
NADH dehydrogenase [ubiquinone] iron-sulfur protein 4, mitochondrial (NDUFS4, UniProt O43181). Accessory subunit of the mitochondrial membrane respiratory chain NADH dehydrogenase (Complex I), that is believed not to be involved in catalysis. Complex I functions in the transfer of electrons from NADH to the respiratory chain. The immediate electron acceptor for the enzyme is believed to be ubiquinone
NADH dehydrogenase [ubiquinone] iron-sulfur protein 5 (NDUFS5, UniProt O43920). Accessory subunit of the mitochondrial membrane respiratory chain NADH dehydrogenase (Complex I), that is believed not to be involved in catalysis. Complex I functions in the transfer of electrons from NADH to the respiratory chain. The immediate electron acceptor for the enzyme is believed to be ubiquinone
NADH dehydrogenase [ubiquinone] iron-sulfur protein 6, mitochondrial (NDUFS6, UniProt O75380). Accessory subunit of the mitochondrial membrane respiratory chain NADH dehydrogenase (Complex I), that is believed not to be involved in catalysis. Complex I functions in the transfer of electrons from NADH to the respiratory chain. The immediate electron acceptor for the enzyme is believed to be ubiquinone
NADH dehydrogenase [ubiquinone] iron-sulfur protein 7, mitochondrial (NDUFS7, UniProt O75251), EC 1.6.5.3; 1.6.99.3. Core subunit of the mitochondrial membrane respiratory chain NADH dehydrogenase (Complex I) that is believed to belong to the minimal assembly required for catalysis. Complex I functions in the transfer of electrons from NADH to the respiratory chain. The immediate electron acceptor for the enzyme is believed to be ubiquinone (By similarity).
NADH dehydrogenase [ubiquinone] iron-sulfur protein 8, mitochondrial (NDUFS8, UniProt O00217), EC 1.6.5.3; 1.6.99.3. Core subunit of the mitochondrial membrane respiratory chain NADH dehydrogenase (Complex I) that is believed to belong to the minimal assembly required for catalysis. Complex I functions in the transfer of electrons from NADH to the respiratory chain. The immediate electron acceptor for the enzyme is believed to be ubiquinone (By similarity). May donate electrons to ubiquinone.
NADH dehydrogenase [ubiquinone] flavoprotein 1, mitochondrial (NDUFV1, UniProt P49821), EC 1.6.5.3; 1.6.99.3. Core subunit of the mitochondrial membrane respiratory chain NADH dehydrogenase (Complex I) that is believed to belong to the minimal assembly required for catalysis. Complex I functions in the transfer of electrons from NADH to the respiratory chain. The immediate electron acceptor for the enzyme is believed to be ubiquinone (By similarity).
NADH dehydrogenase [ubiquinone] flavoprotein 2, mitochondrial (NDUFV2, UniProt P19404), EC 1.6.5.3; 1.6.99.3. Core subunit of the mitochondrial membrane respiratory chain NADH dehydrogenase (Complex I) that is believed to belong to the minimal assembly required for catalysis. Complex I functions in the transfer of electrons from NADH to the respiratory chain. The immediate electron acceptor for the enzyme is believed to be ubiquinone (By similarity).
NADH dehydrogenase [ubiquinone] flavoprotein 3, mitochondrial (NDUFV3, UniProt P56181). Accessory subunit of the mitochondrial membrane respiratory chain NADH dehydrogenase (Complex I), that is believed not to be involved in catalysis. Complex I functions in the transfer of electrons from NADH to the respiratory chain. The immediate electron acceptor for the enzyme is believed to be ubiquinone

Enzyme or complex: Respiratory chain complex I (holoenzyme), mitochondrial 1